Pathway: glycogen biosynthesis
Organism: Nitratidesulfovibrio vulgaris (strain ATCC 29579 / DSM 644 / CCUG 34227 / NCIMB 8303 / VKM B-1760 / Hildenborough) (Desulfovibrio vulgaris)

Class: Glycan biosynthesis

Member: Glycogen synthase, gene glgA (DVU_2244), UniProt Q729V4, EC 2.4.1.21
  [(1->4)-alpha-D-glucosyl](n) + ADP-alpha-D-glucose = [(1->4)-alpha-D-glucosyl](n+1) + ADP + H(+) [RHEA:18189]
  Evidence for the pathway: by sequence model
Member: 1,4-alpha-glucan branching enzyme GlgB, gene glgB (DVU_2243), UniProt Q729V5, EC 2.4.1.18
  Transfers a segment of a (1->4)-alpha-D-glucan chain to a primary hydroxy group in a similar glucan chain.
  Evidence for the pathway: by sequence model
